Histidine metabolism (pathway)

ModelSEED model template for Gram-negative bacteria, version 7. Each reaction is followed by the functional roles that bring it into a model.

NH3 + 2-Oxoglutarate <=> H2O + 4-Oxoglutaramate (rxn00201; gapfilling)
2-Oxoglutarate + L-Histidine <=> L-Glutamate + Imidazole pyruvate (rxn00862; conditional)
L-Glutamate + Formamide => H2O + N-Formimino-L-glutamate (rxn01639; conditional)
  requires: Formiminoglutamase (EC 3.5.3.8)
H2O + N-Formimino-L-glutamate <=> NH3 + N-Formyl-L-glutamate (rxn01640; conditional)
  requires: Formiminoglutamic iminohydrolase (EC 3.5.3.13)
ATP + PRPP => PPi + H+ + Phosphoribosyl-ATP (rxn00789; conditional)
  requires: ATP phosphoribosyltransferase (EC 2.4.2.17) OR ATP phosphoribosyltransferase regulatory subunit (EC 2.4.2.17) OR ATP phosphoribosyltransferase (EC 2.4.2.17) => HisGl OR ATP phosphoribosyltransferase (EC 2.4.2.17) => HisGs OR ATP phosphoribosyltransferase catalytic subunit (EC 2.4.2.17)
H2O + Phosphoribosyl-ATP => PPi + 2 H+ + Phosphoribosyl-AMP (rxn02834; conditional)
  requires: Phosphoribosyl-ATP pyrophosphatase (EC 3.6.1.31)
H2O + Phosphoribosyl-AMP <=> phosphoribosylformiminoaicar-phosphate (rxn02835; conditional)
  requires: Phosphoribosyl-AMP cyclohydrolase (EC 3.5.4.19)
H+ + phosphoribosylformiminoaicar-phosphate <=> phosphoribulosylformimino-AICAR-phosphate (rxn03175; conditional)
  requires: Phosphoribosylformimino-5-aminoimidazole carboxamide ribotide isomerase (EC 5.3.1.16)
L-Glutamine + phosphoribulosylformimino-AICAR-phosphate => L-Glutamate + 2 H+ + D-erythro-imidazol-glycerol-phosphate + AICAR (rxn03135; conditional)
  requires: (Imidazole glycerol phosphate synthase cyclase subunit (EC 4.1.3.-) AND Imidazole glycerol phosphate synthase amidotransferase subunit (EC 2.4.2.-) AND Imidazole glycerol phosphate synthase cyclase subunit AND Imidazole glycerol phosphate synthase amidotransferase subunit HisH) OR Similar to imidazole glycerol phosphate synthase amidotransferase subunit (LPS cluster) OR Similar to imidazole glycerol phosphate synthase cyclase subunit (LPS cluster), type 2 OR Similar to imidazole glycerol phosphate synthase cyclase subunit (LPS cluster)
D-erythro-imidazol-glycerol-phosphate => H2O + imidazole acetol-phosphate (rxn02473; conditional)
  requires: Imidazoleglycerol-phosphate dehydratase (EC 4.2.1.19)
2-Oxoglutarate + L-histidinol-phosphate <=> L-Glutamate + imidazole acetol-phosphate (rxn02320; conditional)
  requires: Biosynthetic Aromatic amino acid aminotransferase beta (EC 2.6.1.57) AND Histidinol-phosphate aminotransferase (EC 2.6.1.9)
S-Adenosyl-homocysteine + H+ + 1-Methylhistidine <=> S-Adenosyl-L-methionine + L-Histidine (rxn00860; conditional)
H+ + L-Histidine => CO2 + Histamine (rxn00866; conditional)
  requires: histidine decarboxylase (EC 4.1.1.22) AND Histidine decarboxylase, pyruvoyl type, proenzyme precursor (EC 4.1.1.22)
H2O + O2 + Histamine => NH3 + H2O2 + Imidazole acetaldehyde (rxn01550; conditional)
H2O + NAD + Imidazole acetaldehyde => NADH + 2 H+ + 4-Imidazoleacetate (rxn02853; conditional)
  requires: Aldehyde dehydrogenase (EC 1.2.1.3)
NADH + O2 + H+ + 4-Imidazoleacetate => H2O + NAD + Imidazolone acetate (rxn02854; conditional)
N-Formimino-L-aspartate <=> H2O + Imidazolone acetate (rxn02942; conditional)
H2O + N-Formimino-L-aspartate <=> NH3 + N-Formyl-L-aspartate (rxn02282; conditional)
S-Adenosyl-L-methionine + Carnosine <=> S-Adenosyl-homocysteine + H+ + Anserine (rxn01546; conditional)
H2O + H+ + 4-Imidazolone-5-propanoate => N-Formimino-L-glutamate (rxn01642; conditional)
  requires: Imidazolonepropionase (EC 3.5.2.7)
H+ + 4-Imidazolone-5-propanoate <=> H2O + Urocanate (rxn02085; conditional)
  requires: Urocanate hydratase (EC 4.2.1.49)
L-Histidine => NH3 + Urocanate (rxn00867; conditional)
  requires: Histidine ammonia-lyase (EC 4.3.1.3)
H2O + L-histidinol-phosphate => Phosphate + L-Histidinol (rxn02160; conditional)
  requires: Histidinol-phosphatase [alternative form] (EC 3.1.3.15) OR Histidinol-phosphatase (EC 3.1.3.15)
NAD + L-Histidinol <=> NADH + H+ + L-Histidinal (rxn02159; conditional)
  requires: Histidinol dehydrogenase (EC 1.1.1.23)
H2O + NAD + L-Histidinal => NADH + 2 H+ + L-Histidine (rxn00863; conditional)
  requires: Histidinol dehydrogenase (EC 1.1.1.23)
Ergothioneine <=> (CH3)3N + Thiourocanic acid (rxn03331; gapfilling)
H2O + H+ + 4-Imidazolone-5-propanoate <=> Formylisoglutamine (rxn11596; gapfilling)
H2O + O2 + H+ + 4-Imidazolone-5-propanoate => H2O2 + Hydantoin-propionate (rxn14394; conditional)
H2O + Hydantoin-propionate <=> H+ + N-Carbamyl-L-glutamate (rxn03329; gapfilling)
CO2 + NH3 + L-Glutamate <=> H2O + 2 H+ + N-Carbamyl-L-glutamate (rxn00188; conditional)
Acetyl-CoA + Histamine => CoA + H+ + 4-(beta-Acetylaminoethyl)imidazole (rxn01551; conditional)
S-Adenosyl-L-methionine + Histamine <=> S-Adenosyl-homocysteine + H+ + 3-Methylhistamine (rxn01554; conditional)
H2O + O2 + 3-Methylhistamine => NH3 + H2O2 + Methylimidazoleacetaldehyde (rxn03195; conditional)
H2O + NAD + Methylimidazoleacetaldehyde <=> NADH + 2 H+ + Methylimidazoleacetate (rxn03400; conditional)
H2O + ATP + PRPP + 4-Imidazoleacetate => ADP + Phosphate + PPi + H+ + 1-(5-Phosphoribosyl)imidazole-4-acetate (rxn02855; conditional)
H2O + 1-(5-Phosphoribosyl)imidazole-4-acetate => Phosphate + H+ + (1-Ribosylimidazole)-4-acetate (rxn03090; gapfilling)
H+ + Imidazole pyruvate => CO2 + Imidazole acetaldehyde (rxn03328; gapfilling)
NADH + H+ + Imidazole pyruvate <=> NAD + Imidazole lactate (rxn03330; gapfilling)